MNXR147043: succinate:CoA ligase (IDP-forming)

Reaction: ITP (MNXM1103428) + succinate (MNXM25) + CoA (MNXM727276) = IDP (MNXM1104559) + succinyl-CoA (MNXM1104774) + phosphate (MNXM9)
Mass and charge balanced.
Compounds:
- ITP (MNXM1103428; chebi:61402), C10H11N4O14P3, charge -4, SMILES O=C1NC=NC2=C1N=CN2[C@@H]1O[C@H](COP(=O)([O-])OP(=O)([O-])OP(=O)([O-])[O-])[C@@H](O)[C@H]1O
- succinate (MNXM25; chebi:30031), C4H4O4, charge -2, SMILES O=C([O-])CCC(=O)[O-]
- CoA (MNXM727276; chebi:57287), C21H32N7O16P3S, charge -4, SMILES CC(C)(COP(=O)([O-])OP(=O)([O-])OC[C@H]1O[C@@H](N2C=NC3=C2N=CN=C3N)[C@H](O)[C@@H]1OP(=O)([O-])[O-])[C@@H](O)C(=O)NCCC(=O)NCCS
- IDP (MNXM1104559; chebi:58280), C10H11N4O11P2, charge -3, SMILES O=C1NC=NC2=C1N=CN2[C@@H]1O[C@H](COP(=O)([O-])OP(=O)([O-])[O-])[C@@H](O)[C@H]1O
- succinyl-CoA (MNXM1104774; chebi:57292), C25H35N7O19P3S, charge -5, SMILES CC(C)(COP(=O)([O-])OP(=O)([O-])OC[C@H]1O[C@@H](N2C=NC3=C2N=CN=C3N)[C@H](O)[C@@H]1OP(=O)([O-])[O-])[C@@H](O)C(=O)NCCC(=O)NCCSC(=O)CCC(=O)[O-]
- phosphate (MNXM9; chebi:43474), HO4P, charge -2, SMILES [H]OP(=O)([O-])[O-]
EC numbers: 6.2.1.4 (succinate--CoA ligase (GDP-forming))

The same reaction in each source database:
- KEGG R00727 (succinate:CoA ligase (IDP-forming)): ITP + Succinate + CoA <=> IDP + Orthophosphate + Succinyl-CoA
- MetaCyc RXN-12511: succinate + ITP + coenzyme A = succinyl-CoA + IDP + phosphate
- ModelSEED rxn00520 (Succinate:CoA ligase (IDP-forming); R00727): CoA + Succinate + ITP = Phosphate + Succinyl-CoA + IDP
- ModelSEED rxn33785 (Succinate:CoA ligase (IDP-forming); rxn597_m): CoA + Succinate + ITP = Phosphate + Succinyl-CoA + IDP
- VMH SUCOAS1: Coenzyme A + Succinate + ITP(3-) => hydrogenphosphate + Succinyl-CoA + IDP(3-)
